Organism: Escherichia coli K-12 MG1655
EC: 1.1.99.14
General function: Involved in catalytic activity
Specific function: Specific function unknown

Reactions:
(S)-2-Hydroxyacid + Oxygen <=> 2-Oxo acid + Hydrogen peroxide
Glycolic acid + an oxidized electron-transfer flavoprotein => Reduced acceptor + Glyoxylic acid
2 Glycolic acid + 2 an oxidized electron-transfer flavoprotein => 2 Reduced acceptor + 2 Glyoxylic acid
Glycolic acid + Menaquinone 8 => Glyoxylic acid + Menaquinol 8

Pathways:
glycolate and glyoxylate degradation (PW000827); Glyoxylate and dicarboxylate metabolism (ec00630); Metabolic pathways (eco01100); Microbial metabolism in diverse environments (ec01120)

Metabolites:
2-Demethylmenaquinol 8; 2-Demethylmenaquinone 8; Glycolate; Glycolic acid; Glyoxylic acid; Hydrogen peroxide; Menaquinol 8; Oxygen; Ubiquinol-8; Ubiquinone-8

Gene Ontology:
Component: glycolate oxidase complex; macromolecular complex; protein complex
Function: (S)-2-hydroxy-acid oxidase activity; adenyl nucleotide binding; binding; catalytic activity; FAD or FADH2 binding; glycolate oxidase activity; nucleoside binding; oxidoreductase activity; oxidoreductase activity, acting on CH-OH group of donors; oxidoreductase activity, acting on the CH-OH group of donors, oxygen as acceptor; purine nucleoside binding

References:
PMID 9278503, PMID 16738553, PMID 8606183

Protein: Glycolate oxidase subunit glcD (glcD, b2979, UniProt P0AEP9)